coumestrol biosynthesis (MetaCyc pathway; reactions matched in BKMS-react)

1. 2'-hydroxy-2,3-dihydrodaidzein + NADP+ = 2'-hydroxydaidzein + NADPH + H+
   enzyme: 2'-hydroxydaidzein reductase (EC 1.3.1.51)
   note: natural substrates
   ids: KEGG R03962; MetaCyc RXN-4502; BRENDA BR1199
2. Anhydroglycinol <=> Coumestrol
   enzyme: no enzyme assigned
   note: unclear reaction; No enzyme has been characterized. The naure of the oxidation reaction is unknown.; natural substrates
   ids: KEGG R07726; MetaCyc RXN-11643
3. (R)-dihydrodaidzein + NADP+ = daidzein + NADPH + H+
   enzyme:  (EC 1.3.1.M28)
   note: natural substrates
   ids: MetaCyc RXN-11640
4. (R)-dihydrodaidzein + reduced [NADPH-hemoprotein reductase] + dioxygen = (3R)-2'-hydroxydihydrodaidzein + oxidized [NADPH-hemoprotein reductase] + H2O
   enzyme: isoflavone 2'-hydroxylase (EC 1.14.14.90)
   note: natural substrates, generic, protein
   ids: MetaCyc RXN-11641
5. daidzein + reduced [NADPH-hemoprotein reductase] + dioxygen = 2'-hydroxydaidzein + oxidized [NADPH-hemoprotein reductase] + H2O
   enzyme: isoflavone 2'-hydroxylase (EC 1.14.14.90)
   note: natural substrates, generic, protein
   ids: MetaCyc RXN-4501
6. (3R)-2'-hydroxydihydrodaidzein = 3,9-dihydroxypterocarp-6a-en + H2O
   enzyme: no enzyme assigned
   note: natural substrates
   ids: MetaCyc RXN-11642
Gene names in square brackets are Swiss-Prot proteins with that EC number.